Automatic matches of the figure's words to Homo sapiens gene names (unchecked): ERBB4, RHO, MYC, AKT2, KIT, KRAS, GNAS, EGFR, NGF, SMO
Automatic matches of the figure's words to Mus musculus gene names (unchecked): Erbb4, Rho, Myc, Akt2, Kit, Kras, Coc, Gnas, Egfr, Ngf, Smo, soc, ras, It

Caption: Network view of (A) 104, (B) 188, and (C) 299 putative drug-resistant cross-talks between pathways using Reactome, KEGG, and WikiPathway pathway databases in Breast Cancer Cell-line: SKBR3 (GSE38376). Nodes are genes, and the edges are the cross-talks. Note, all the cross-talks here possess posterior probabilities of appearing in resistant network ≥ 0.5 and Odds Ratio ≥ 10.0, which means the posterior probabilities of that cross-talk for appearing in parental network is ≤ 0.05.
Paper: Prediction of signaling cross-talks contributing to acquired drug resistance in breast cancer cells by Bayesian statistical modeling. AKM Azad, et al. BMC Syst Biol. 2015;9:2. PMC4307189, F2
Pathway figure: Network view of (A) 104, (B) 188, and (C) 299 putative drug-resistant cross-talks between pathways using Reactome, KEGG, and WikiPathway pathway databases in Breast Cancer Cell-line: SKBR3 (GSE38376)
